Reaction: Pyruvate + H+ + NADPH <-> NADP+ + D-Lactate (SABIO-RK)

Enterococcus faecium: With NAD(+) or NADP(+) as acceptor (EC 1.1.1), vanH (Q05709). Source: Molecular basis for vancomycin resistance in Enterococcus faecium BM4147: biosynthesis of a depsipeptide peptidoglycan precursor by vancomycin resistance proteins VanH and VanA (PMID 1931965).
  - NADPH + H+ + Pyruvate => NADP+ + D-Lactate; rate law Michaelis-Menten; recombinant; pH 5.6; kcat/Km(Pyruvate) 2.8e+04 M^-1 s^-1, concentration(Pyruvate) 0.00029 to 0.00725 M, Km(Pyruvate) 0.00145 M, kcat 40 s^-1
  - NADPH + Pyruvate + H+ => NADP+ + D-Lactate; rate law Michaelis-Menten; recombinant; pH 5.6; concentration(NADPH) 2e-06 to 0.08 M, Km(NADPH) 2e-06 M, concentration(Pyruvate) 0.01 M
Escherichia coli: ketol-acid reductoisomerase (EC 1.1.1.86), ilvC (P05793). Source: Probing the mechanism of the bifunctional enzyme ketol-acid reductoisomerase by site-directed mutagenesis of the active site (PMID 15654896).
  - NADPH + Pyruvate + H+ => NADP+ + D-Lactate; cofactor Mg2+; rate law Michaelis-Menten; recombinant; pH 8, 37 °C; Vmax 3.5e-07 ± 1.667e-08 katal g^-1, kcat/Km(Pyruvate) 14 ± 1 M^-1 s^-1, kcat 0.021 ± 0.001 s^-1, concentration(Mg2+) 0.01 M, Km(Pyruvate) 0.00154 ± 0.00018 M, concentration(NADPH) 0.00022 M
Halobacterium mediterranei: (R)-2-hydroxyacid dehydrogenase (EC 1.1.1.272), ddh (Q2VEQ7). Source: A new D-2-hydroxyacid dehydrogenase with dual coenzyme-specificity from Haloferax mediterranei, sequence analysis and heterologous overexpression (PMID 17049749).
  - H+ + NADPH + Pyruvate => NADP+ + D-Lactate; rate law Michaelis-Menten; recombinant; pH 5, 40 °C; Vmax 1.333e-05 ± 1.667e-06 katal g^-1, concentration(NADPH) 0.00015 M, Km(Pyruvate) 0.02196 ± 0.00454 M, concentration(Pyruvate) 0.008 to 0.05 M, Vmax/Km(Pyruvate) 0.5833 ± 0.05 s^-1 g^-1
Lactobacillus leichmannii: D-lactate dehydrogenase (EC 1.1.1.28). Source: Molecular basis for vancomycin resistance in Enterococcus faecium BM4147: biosynthesis of a depsipeptide peptidoglycan precursor by vancomycin resistance proteins VanH and VanA (PMID 1931965).
  - H+ + Pyruvate + NADPH => NADP+ + D-Lactate; rate law Michaelis-Menten; pH 5.6; concentration(Pyruvate) 2.8e-05 to 0.0007 M, kcat/Km(Pyruvate) 1.3e+06 M^-1 s^-1, Km(Pyruvate) 0.00014 M, kcat 290 s^-1
  - NADPH + H+ + Pyruvate => D-Lactate + NADP+; rate law Michaelis-Menten; pH 5.6; concentration(Pyruvate) 0.01 M, Km(NADPH) 0.19 M, concentration(NADPH) 0.038 to 0.08 M
Leuconostoc mesenteroides: D-lactate dehydrogenase (EC 1.1.1.28). Source: Molecular basis for vancomycin resistance in Enterococcus faecium BM4147: biosynthesis of a depsipeptide peptidoglycan precursor by vancomycin resistance proteins VanH and VanA (PMID 1931965).
  - Pyruvate + NADPH + H+ => NADP+ + D-Lactate; rate law Michaelis-Menten; pH 5.6; kcat 2680 s^-1, concentration(Pyruvate) 1.5e-05 to 0.000375 M, Km(Pyruvate) 7.5e-05 M, kcat/Km(Pyruvate) 2.2e+07 M^-1 s^-1
  - NADPH + Pyruvate + H+ => NADP+ + D-Lactate; rate law Michaelis-Menten; pH 5.6; Km(NADPH) 0.096 M, concentration(NADPH) 0.0192 to 0.08 M, concentration(Pyruvate) 0.01 M